Data on one enzyme class from the literature (BRENDA)
Reaction: 4-phosphooxy-L-threonine + NAD+ = 3-amino-2-oxopropyl phosphate + CO2 + NADH + H+

Laber, B.; Maurer, W.; Scharf, S.; Stepusin, K.; Schmidt, F.S. Vitamin B6 biosynthesis: formation of pyridoxine 5'-phosphate from 4-(phosphohydroxy)-L-threonine and 1-deoxy-D-xylulose-5-phosphate by PdxA and PdxJ protein (1999), FEBS Lett., 449, 45-48.
Organisms: Escherichia coli
Natural substrates and products: 4-(phosphohydroxy)-L-threonine + NAD+ <=> 2-amino-3-oxo-4-phosphohydroxybutyrate + NADH (involved in pyridoxal 5'-phosphate formation; product: further condensation with 1-deoxy-D-xylulose-5-phosphate to form pyridoxal 5'-phosphate)
Cofactors: NAD+
kcat: 1.4 s-1 for 4-(phosphohydroxy)-L-threonine
Source tissue: pdxA gene product
Cloning: overexpression in Escherichia coli
Purification: to homogeneity, recombinant enzyme

Cane, D.E.; Du, S.; Robinson, J.K.; Hsiung, Y.; Spenser, I.D. Biosynthesis of vitamin B6: enzymatic conversion of 1-deoxy-D-xylulose-5-phosphate to pyridoxol phosphate (1999), J. Am. Chem. Soc., 121, 7722-7723.
Organisms: Escherichia coli
Natural substrates and products: 4-(phosphohydroxy)-L-threonine + NAD+ <=> 3-phosphohydroxy-1aminoacetone + CO2 + NADH + H+ (involved in pyridoxal 5'-phosphate formation; product: further condensation with 1-deoxy-D-xylulose-5-phosphate to form pyridoxal 5'-phosphate)
Inhibitors (-): EDTA (inhibition at 1 mM, fully restored by addition of 1 mM Mn2+, Co2+, Mg2+ or Ca2+, partially restored by 1 mM Ni2+ or Zn2+)
Source tissue: pdxA gene product
Cloning: overexpression in Escherichia coli
Purification: to homogeneity, recombinant enzyme

Cane, D.E.; Hsiung, Y.; Cornish, J.A.; Robinson, J.K.; Spenser, I.D. Biosynthesis of vitamin B6: the oxidation of 4-(phosphohydroxy)-L-threonine by PdxA (1998), J. Am. Chem. Soc., 120, 1936-1937.
Organisms: Escherichia coli
Natural substrates and products: 4-(phosphohydroxy)-L-threonine + NAD+; comment, then products: involved in pyridoxal 5'-phosphate formation 2-amino-3-oxo-4-phosphohydroxybutyrate + NADH undergoes decarboxylation either catalysed by the enzyme or after release, further formation of pyridoxal 5'-phosphate catalysed by PdxJ protein
Substrates and products: 4-(phosphohydroxy)-L-threonine + NAD+ involved in pyridoxal 5'-phosphate formation; products: 2-amino-3-oxo-4-phosphohydroxybutyrate + NADH undergoes decarboxylation either catalysed by the enzyme or after release, further formation of pyridoxal 5'-phosphate catalysed by PdxJ protein
Source tissue: pdxA gene product
Subunits: monomer gel filtration, native PAGE, SDS-PAGE
Cloning: overexpression in Escherichia coli Escherichia coli
Purification: to homogeneity, recombinant enzyme

Banks, J.; Cane, D.E. Biosynthesis of vitamin B6: direct identification of the product of the PdxA-catalyzed oxidation of 4-hydroxy-L-threonine-4-phosphate using electrospray ionization mass spectrometry (2004), Bioorg. Med. Chem. Lett., 14, 1633-16367.
Organisms: Escherichia coli
Reaction and mechanism: 4-phosphooxy-L-threonine + NAD+ = 3-amino-2-oxopropyl phosphate + CO2 + NADH + H+ (3-amino-1-hydroxyacetone 1-phosphate,i.e. AHAB, is the primary product of the reaction, no formation of 2-amino-3-oxo-4-phosphonooxybutyrate as intermediate is detected, identification by electrospray ionization mass spectrometry)
Natural substrates and products: 4-(phosphonooxy)threonine + NAD(P)+ -> 3-amino-1-hydroxyacetone 1-phosphate + CO2 + NAD(P)H (involved in the biosynthesis of vitamin B6)
Substrates and products: 4-(phosphonooxy)threonine + NAD(P)+ -> 3-amino-1-hydroxyacetone 1-phosphate + CO2 + NAD(P)H (i.e. 4-hydroxy-L-threonine-4-phosphate, HTP; product: i.e. AHAB, primary product of the reaction, no formation of 2-amino-3-oxo-4-phosphonooxybutyrate as intermediate is detected, identification by electrospray ionization mass spectrometry)
Cofactors: NAD(P)+ (dependent on)
Metals and ions: Zn2+ (tightly bound, divalent metal ion-dependent enzyme, Zn2+ can be replaced by e.g. Mg2+)
pH optimum: 7.5 (assay at)
Temperature optimum: 37 °C (assay at)

Sivaraman, J.; Li, Y.; Banks, J.; Cane, D.E.; Matte, A.; Cygler, M. Crystal structure of Escherichia coli PdxA, an enzyme involved in the pyridoxal phosphate biosynthesis pathway (2003), J. Biol. Chem., 278, 43682-43690.
Organisms: Escherichia coli
Reaction and mechanism: 4-phosphooxy-L-threonine + NAD+ = 3-amino-2-oxopropyl phosphate + CO2 + NADH + H+ (Asp247 and Asp267 are involved in formation and maintaining of the integrity of the active site)
Natural substrates and products: 4-(phosphonooxy)threonine + NAD(P)+ -> 2-amino-3-oxo-4-phosphonooxybutyrate + NAD(P)H (fourth step of the pyridoxal 5'-phosphate biosynthesis)
Substrates and products: 2-amino-3-oxo-4-phosphonooxybutyrate + H2O -> 3-amino-1-hydroxyacetone 1-phosphate + CO2 (step 2 of the overall reaction; product: i.e. AHAP); 4-(phosphonooxy)threonine + NAD(P)+ -> 2-amino-3-oxo-4-phosphonooxybutyrate + NAD(P)H (i.e. 4-hydroxy-L-threonine phosphate or HTP, enzyme strictly requires the phosphate ester form of the substrate, interaction between enzyme and substrate via phosphate group, step 1 of the overall reaction; product: reaction intermediate)
Cofactors: NAD(P)+ (putative binding site structure)
Metals and ions: Zn2+ (divalent metal ion-dependent enzyme, Zn2+ is bound to the active site of each monomer coordinated by 3 histidine residues from both monomer)
Subunits: dimer (tightly bound, monomer fold is alpha/beta/alpha divided into 2 subdomains, the active site is located at the dimer interface)
Crystal structure: 8.1 mg/ml purified recombinant enzyme in complex with substrate 4-(phosphonooxy)threonine and Zn2+ in 20 mM Tris-HCl, pH 8.0, 0.2 M NaCl, 10 mM DTT, 5% w/v glycerol, hanging drop vapour diffusion method, 0.002 ml protein solution with 0.004 ml reservoir solution, usage of 2 reservoir solution variants resulting in 2 differen crystal forms, solution 1 contains 7.5% w/v PEG 8000, 0.1 M NaOAc, pH 5.5, 10 mM MgCl2, 10 mM NaKHPO4, pH 5.9, solution 2 contains 20% w/v PEG 8000, 100 mM HEPES, pH 7.5, 75 mM citrate, and 100 mM MgCl2, suspension over reservoir solution, X-ray diffraction structure determination and analysis at 2,0 and 2.45 A resolution, respectively
Cloning: gene pdxA, expression of the His-tagged enzyme with a thrombin cleavage site in Escherichia coli
Purification: recombinant His-tagged enzyme from Escherichia coli by nickel affinity chromatography, cleavage by thrombin

Enzyme: EC 1.1.1.262: 4-hydroxythreonine-4-phosphate dehydrogenase.
Class: Oxidoreductases > Acting on the CH-OH group of donors > With NAD+ or NADP+ as acceptor
Synonyms: 4-(phosphohydroxy)-L-threonine dehydrogenase, L-threonine 4-phosphate dehydrogenase, NAD-dependent threonine 4-phosphate dehydrogenase, PdxA
MetaCyc pathways: pyridoxal 5'-phosphate biosynthesis I
BRENDA pathways: vitamin B6 metabolism
KEGG pathways: Vitamin B6 metabolism
Banks 2004, Names used: PdxA
Sivaraman 2003, Protein: pdxA (P19624)
Sivaraman 2003, Names used: PdxA